juniper berry oil
Homo sapiens, Comparative Toxicogenomics Database, MeSH C115013

Juniper berry oil results in increased expression of mRNA:
- ABCB1, CYP2B6, CYP3A4, NR1I2 (PMID 30071242)

Interactions in context:
- NR1I2 protein affects the reaction [juniper berry oil results in increased expression of CYP3A4 mRNA] (PMID 30071242)
